A KEGG ortholog group

The ortholog described above: calcium and integrin-binding protein 4
KEGG ortholog K23839
Symbol: CIB4

Genes in model organisms:
Homo sapiens (human): CIB4
Rattus norvegicus (rat): Cib4
